EC 3.2.1.188: avenacosidase

Class: Hydrolases (EC 3.-.-.-) > Glycosylases (EC 3.2.-.-) > Glycosidases, i.e. enzymes hydrolyzing O- and S-glycosyl compounds (EC 3.2.1.-)
Reaction catalysed:
- avenacoside B + H2O = 26-desgluco-avenacoside B + D-glucose
Rhea reactions: avenacoside B + H2O = 26-desgluco-avenacoside B + D-glucose (RHEA:38911)
Comments:
- Isolated from oat (Avena sativa) seedlings.
- The product acts as a defense system against fungal infection.
- Also acts on avenacoside A.

Swiss-Prot proteins (2 in 1 organisms):
- Avena sativa (Oat): P60A (Q38786), P60B (Q9ZP27)
